EC 2.2.1.6: acetolactate synthase (BRENDA) (part 16 of 20)
Reaction: 2 pyruvate = 2-acetolactate + CO2

Variants (continued):
- Q487A (mutation diminishes decarboxylase activity but maintains the synthase activity); Bacillus subtilis [Atsumi 2009]
- Q487A (wild-type additionally catalyzes the decarboxylation of 2-oxoisovalerate. Mutation diminishes only the decarboxylase activity but maintains the acetolactate synthase activity); Bacillus subtilis [Atsumi 2009]
- Q487G (mutation diminishes decarboxylase activity but maintains the synthase activity); Bacillus subtilis [Atsumi 2009]
- Q487G (wild-type additionally catalyzes the decarboxylation of 2-oxoisovalerate. Mutation diminishes only the decarboxylase activity but maintains the acetolactate synthase activity); Bacillus subtilis [Atsumi 2009]
- Q487I (complete loss of synthase activity); Bacillus subtilis [Atsumi 2009]
- Q487I (loss of acetolactate synthase activity, decrease in decarboxylase activity); Bacillus subtilis [Atsumi 2009]
- Q487L (complete loss of synthase activity); Bacillus subtilis [Atsumi 2009]
- Q487L (loss of acetolactate synthase activity, decrease in decarboxylase activity); Bacillus subtilis [Atsumi 2009]
- Q487S (mutation diminishes decarboxylase activity but maintains the synthase activity); Bacillus subtilis [Atsumi 2009]
- Q487S (site-directed mutagenesis, the half-life of the mutant at 50°C is 22 h, compared to 81 h for the wild-type enzyme, the mutant enzyme shows reduced activity compared to the wild-type); Bacillus subtilis [Sommer 2015]
- Q487S (the mutant shows wild type activity towards 2-oxoisovalerate); Bacillus subtilis [Sommer 2015]
- Q487S (wild-type additionally catalyzes the decarboxylation of 2-oxoisovalerate. Mutation diminishes only the decarboxylase activity but maintains the acetolactate synthase activity); Bacillus subtilis [Atsumi 2009]
- Q86A (site-directed mutagenesis, the enzyme shows reduced activity compared to the wild-type enzyme); Mycobacterium tuberculosis [Baig 2014]
- Q86A (the mutation leads to severe drop in catalytic activity with reduced affinity toward thiamine diphosphate); Mycobacterium tuberculosis [Baig 2014]
- Q86W (site-directed mutagenesis, inactive mutant); Mycobacterium tuberculosis [Baig 2014]
- Q86W (the mutation completely abolishes the enzyme's activity); Mycobacterium tuberculosis [Baig 2014]
- R141A (site-directed mutagenesis, inactive mutant, unable to bind the cofactor FAD); Nicotiana tabacum [Le 2005c]
- R141F (site-directed mutagenesis, inactive mutant, unable to bind the cofactor FAD); Nicotiana tabacum [Le 2005c]
- R141K (site-directed mutagenesis, the mutant shows reduced activity and activation by thiamine diphosphate compared to the wild-type enzyme, the mutant is partially resistant to herbicides, e.g. Londax, Cadre, and/or TP); Nicotiana tabacum [Le 2005c]
- R173A (the naturally occuring mutation reduces the enzyme's sensitivity to herbicides); Oryza sativa [Kawai 2007]
- R173E (the naturally occuring mutation reduces the enzyme's sensitivity to herbicides); Oryza sativa [Kawai 2007]
- R199E (naturally occuring mutation); Arabidopsis thaliana [Duggleby 2008]
- R216A (site-directed mutagenesis, the mutant shows reduced stimulation by MgATP2- and decreased Ki with valine compared to the wild-type enzyme); Saccharomyces cerevisiae [Lee 2006]
- R269Q (about 0.5% of wild-type activity); Escherichia coli [Belenky 2012]
- R276K (large decrease in activity, increase in Km-value); Escherichia coli [Tittmann 2005]
- R289K (about 11% of wild-type activity); Escherichia coli [Belenky 2012]
- R372F (site-directed mutagenesis, the mutant shows reduced activity compared to the wild-type enzyme, the mutant is partially resistant to herbicides, e.g. Londax, Cadre, and/or TP); Nicotiana tabacum [Le 2005c]
- R372K (site-directed mutagenesis, the mutant shows reduced activity and activation by FAD compared to the wild-type enzyme, the mutant is partially resistant to herbicides, e.g. Londax, Cadre, and/or TP); Nicotiana tabacum [Le 2005c]
- R372S/F373P/D374V (site-directed mutagenesis, mutation of the conserved motif 372RFDDR376 results in abolished FAD binding and highly reduced activity); Nicotiana tabacum [Le 2005b]
- R372S/F373P/D374V/D375E (site-directed mutagenesis, mutation of the conserved motif 372RFDDR376 results in abolished FAD binding and highly reduced activity); Nicotiana tabacum [Le 2005b]
- R372S/F373P/D374V/D375E/R376Y (site-directed mutagenesis, mutation of the conserved motif 372RFDDR376 results in abolished FAD binding and highly reduced activity, the mutant is resistant to herbocides); Nicotiana tabacum [Le 2005b]
- R376F (site-directed mutagenesis, inactive mutant, unable to bind the cofactor FAD); Nicotiana tabacum [Le 2005c]
- R376K (site-directed mutagenesis, the mutant shows reduced activity and activation by FAD compared to the wild-type enzyme, the mutant is partially resistant to herbicides, e.g. Londax, Cadre, and/or TP); Nicotiana tabacum [Le 2005c]
- S167A (73% of wild-type activity); Nicotiana tabacum [Yoon 2010]
- S167F (inactive, mutation abolishes the binding affinity for cofactor FAD. The far-UV spectrum is similar to wild-type); Nicotiana tabacum [Yoon 2010]
- S167R (250% of wild-type activity); Nicotiana tabacum [Yoon 2010]
- S212A (site-directed mutagenesis, the mutant shows reduced stimulation by MgATP2- and decreased Ki with valine compared to the wild-type enzyme); Saccharomyces cerevisiae [Lee 2006]
- S506A (230% of wild-type activity); Nicotiana tabacum [Yoon 2010]
- S506F (inactive, mutation abolishes the binding affinity for cofactor FAD. The far-UV spectrum is similar to wild-type); Nicotiana tabacum [Yoon 2010]
- S506R (183% of wild-type activity); Nicotiana tabacum [Yoon 2010]
- S539A (73% of wild-type activity, strong resistance to herbicides NC-311, a sulfonylurea, Cadre, an imidazolinone, and a triazolopyrimidine); Nicotiana tabacum [Yoon 2010]
- S539F (171% of wild-type activity, strong resistance to herbicides NC-311, a sulfonylurea, Cadre, an imidazolinone, and a triazolopyrimidine); Nicotiana tabacum [Yoon 2010]
- S539R (30% of wild-type activity); Nicotiana tabacum [Yoon 2010]
- S627D (the naturally occuring mutation reduces the enzyme's sensitivity to herbicides); Oryza sativa [Kawai 2007]
- S627F (the naturally occuring mutation reduces the enzyme's sensitivity to herbicides); Oryza sativa [Kawai 2007]
- S627I (the mutation contributes to herbicide resistance); Oryza sativa [Sun 2016]
- S627I (the naturally occuring mutation reduces the enzyme's sensitivity to herbicides); Oryza sativa [Kawai 2007]
- S627N (the mutation confers tolerance against imidazolinone herbicides, including imazethapyr and imazamox. The mutant is tolerant to imidazolinone but the catalytic efficiency of the mutated enzyme decreases in its presence. Moreover, the activity of the mutated enzyme decreases more in the presence of imazethapyr than in the presence of imazamox); Oryza sativa Indica Group [Piao 2018]
- S627N (the naturally occuring mutation reduces the enzyme's sensitivity to herbicides); Oryza sativa [Kawai 2007]
- S627T (the naturally occuring mutation reduces the enzyme's sensitivity to herbicides); Oryza sativa [Kawai 2007]
- S638N (the mutant is more resistant to imidazolinone herbicides than the wild type in contrast to sulfonylurea herbicides that inhibit the mutant as well as the wild type enzyme); Brassica napus [Hu 2015]
- S652T (naturally occuring mutation); Nicotiana tabacum [Duggleby 2008]
- S653F (naturally occuring mutation); Arabidopsis thaliana [Duggleby 2008]
- S653I (mutant isolated from Ontario population. Mutant confers resistance to herbicide imazethapyr, and cross-resistance to nicosulfuron and flucarbazone); Setaria viridis [Laplante 2009]
- S653N (binds FAD more strongly than the wild-type enzyme); Arabidopsis thaliana [Chang 1998]
- S653N (mutant isolated from Ontario population. Mutant confers resistance to herbicide imazethapyr, and cross-resistance to nicosulfuron and flucarbazone); Setaria viridis [Laplante 2009]
- S653N (naturally occuring mutation); Arabidopsis thaliana [Duggleby 2008]
- S653T (mutant isolated from Ontario population. Mutant confers resistance to herbicide imazethapyr, and cross-resistance to nicosulfuron and flucarbazone); Setaria viridis [Laplante 2009]
- S653T (naturally occuring mutation); Arabidopsis thaliana [Duggleby 2008]
- T34C site-directed mutagenesis of the regulatory subunit, the mutant shows decreased sensitivity to valine inhibition compared to the wild-type subunit; Escherichia coli [Kaplun 2006]
- T34I site-directed mutagenesis of the regulatory subunit, the mutant shows highly decreased sensitivity to valine inhibition compared to the wild-type subunit; Escherichia coli [Kaplun 2006]
- T47C site-directed mutagenesis of the regulatory subunit, the mutant shows decreased sensitivity to valine inhibition compared to the wild-type subunit; Escherichia coli [Kaplun 2006]
- T84V (site-directed mutagenesis, the half-life of the mutant at 50°C is 2.5 h, compared to 81 h for the wild-type enzyme, the mutant enzyme shows highly reduced activity compared to the wild-type); Bacillus subtilis [Sommer 2015]
- the truncated mutant DELTA80 is resistant to inhibition by valine; Escherichia coli [Kaplun 2006]
- V153D site-directed mutagenesis of the regulatory subunit, the mutant is resistant to inhibition by valine; Escherichia coli [Kaplun 2006]
- V172A (site-directed mutagenesis); Thermus thermophilus [Cheng 2016]
- V172A (the mutant shows reduced activity compared to the wild type enzyme); Thermus thermophilus [Cheng 2016]
- V17D (mutation in the N-terminal part of the regulatory subunit ilvN, affecting regulation by valine. Mutation considerably reduces the interaction of the subunits); Streptomyces virginiae [Kyselkova 2010]
- V17D (no enzymic activity after in vitro reconstitution with large subunit); Streptomyces virginiae [Kopecky 1999]
- V17D/F30L (no enzymic activity after in vitro reconstitution with large subunit); Streptomyces virginiae [Kopecky 1999]
- V35A site-directed mutagenesis of the regulatory subunit, the mutant shows decreased sensitivity to valine inhibition compared to the wild-type subunit; Escherichia coli [Kaplun 2006]
- V375A (mutation in isozyme AHAS II, allows 2-oxo-butanoate to be a good first substrate and the mutant enzyme can synthesize 2-propionyl-2-hydroxybutanoate); Escherichia coli [Chipman 2009]
- V375A (slightly reduced kcat value with a moderate increase of the apparent KM of pyruvate. The specificity for 2-ketobutyrate as acceptor is not altered); Escherichia coli [Steinmetz 2010]
- V375I (slightly reduced kcat value with a moderate increase of the apparent KM of pyruvate. The specificity for 2-ketobutyrate as acceptor is not altered); Escherichia coli [Steinmetz 2010]
- V391A (about 3% of wild-type activity); Escherichia coli [Belenky 2012]
- V477I (about 8% of wild-type activity); Escherichia coli [Belenky 2012]
- V570Q (naturally occuring mutation); Nicotiana tabacum [Duggleby 2008]
- V583A (naturally occuring mutation); Saccharomyces cerevisiae [Duggleby 2008]
- V583C (naturally occuring mutation); Saccharomyces cerevisiae [Duggleby 2008]
- V583N (naturally occuring mutation); Saccharomyces cerevisiae [Duggleby 2008]
- V583Y (naturally occuring mutation); Saccharomyces cerevisiae [Duggleby 2008]
- V99M (naturally occuring mutation); Saccharomyces cerevisiae [Duggleby 2008]
- W464A (naturally occuring mutation); Escherichia coli [Duggleby 2008]
- W464L (decrease in activity, increase in Km-value); Escherichia coli [Tittmann 2005]
- W464L (naturally occuring mutation); Escherichia coli [Duggleby 2008]
- W464L (the mutant of isozyme AHAS II has lost the preference for 2-ketobutyrate as second substrate); Escherichia coli [McCourt 2005]
- W464Q (naturally occuring mutation); Escherichia coli [Duggleby 2008]
- W464Y (naturally occuring mutation); Escherichia coli [Duggleby 2008]
- W46F (naturally occuring mutation); Escherichia coli [Duggleby 2008]
- W548A (mutation decreases the affinity to imazapic, imazaquin, and imazethapyr by approximately 24, 22, and 25%, respectively); Oryza sativa Japonica Group [Buffon 2020]
- W548C (the naturally occuring mutation reduces the enzyme's sensitivity to herbicides); Oryza sativa [Kawai 2007]
- W548F (the naturally occuring mutation reduces the enzyme's sensitivity to herbicides); Oryza sativa [Kawai 2007]
- W548L (the mutation contributes to herbicide resistance); Oryza sativa [Sun 2016]
- W548L (the naturally occuring mutation reduces the enzyme's sensitivity to herbicides); Oryza sativa [Kawai 2007]
- W548L/S627I (a naturally occuring mutation, the recombinant enzyme shows resistance to multiple herbicides including pyrimidinylcarboxylate, sulfonylurea and imidazolinone herbicides, and shows stronger resistance to pyrimidinylcarboxylate herbicides than to other herbicides. Bispyribac-sodium, a pyrimidinylcarboxylate herbicide, has almost no effect on the enzyme at up to 100m M, which is an approximately 10000fold higher concentration than the concentration required for 50% inhibition of the wild-type. The resistance level of the double mutant W548L/S627I BS is stronger than the additive effect predicted from the degree of resistance of each single amino acid mutated ALS, phenotype, overview); Oryza sativa [Kawai 2007]
- W548L/S627I (mutant confers resistance to multiple herbicides including pyrimidinylcarboxylate, sulfonylurea and imidazolinone herbicides, and shows stronger resistance to pyrimidinylcarboxylate herbicides than to other herbicides. Bispyribac-sodium has almost no effect on the enzyme even at 100 mM, which is an approximately 10000fold higher concentration than the concentration required for 50% inhibition of the wild-type. The resistance level of W548L/S627I is stronger than the additive effect predicted from the degree of resistance of each single amino acid mutated. Transformed rice cells carrying this gene and a regenerated rice plant express resistance to bispyribac-sodium); Oryza sativa [Kawai 2007]
- W548L/S627I (use of two-point mutated gene of acetolactate synthase from herbicide-resistant rice callus as a selectable marker gene in production of transgenic soybeans. T1 soybeans grown from one regenerated plant after selection of the acetolactate synthase targeting pyrimidinyl-carboxy herbicide bispyribacsodium exhibit herbicide resistance, and the introduction and expression of the gene is confirmed by genetic analysis. The selective culturing is applicable to the production of transgenic soybeans); Oryza sativa [Tougou 2009]
- W548S (the naturally occuring mutation reduces the enzyme's sensitivity to herbicides); Oryza sativa [Kawai 2007]
- W557L (naturally occuring mutation); Brassica napus [Duggleby 2008]
- W561R (30fold decrease in vmax value, strong resistance to sulfonylurea inhibitors); Mycobacterium tuberculosis [Choi 2010]
- W563C (naturally occuring mutation); Gossypium hirsutum [Duggleby 2008]
- W563S (naturally occuring mutation); Gossypium hirsutum [Duggleby 2008]
- W573F (site-directed mutagenesis, the mutant shows 69fold reduced activity compared to the wild-type enzyme, substitution of the W573 residue causes significant perturbations in the activation process and in the binding site of thiamine diphosphate); Nicotiana tabacum [Karim 2006]
- W574L (insensitive to sulfonurea herbicides); Arabidopsis thaliana [Chang 1998]
- W574L (naturally occuring mutation); Arabidopsis thaliana [Duggleby 2008]
- W574L (naturally occuring mutation leading to resistance against the sulfonylurea herbicide imazosulfuron); Schoenoplectiella juncoides [Yamato 2013]
- W574L (site-directed mutagenesis); Arabidopsis thaliana [Brosnan 2016]
- W574L (the mutant shows increased resistance against imazosulfuron); Schoenoplectiella juncoides [Yamato 2013]
- W574L (the mutation causes herbicide resistance. The mutant enzyme is over 9000fold more resistant towards metsulfuron-methyl and imazethapyr than the wild type enzyme); Raphanus sativus [Vercellino 2018]
- W574L (the mutation confers resistance to imidazolinones, sulfonylureas, triazolopyrimidines, sulfonylamino-carbonyl-triazolinones, and pyrimidinyl (thio) benzoate herbicides); Poa annua [Brosnan 2016]
- W574L (the resistance mutation causes more than 200fold resistance to tribenuron-methyl and also greatly reduces the enzyme sensitivity to tribenuron-methyl and increases enzyme binding affinity for the substrate pyruvate); Descurainia sophia [Yang 2018]
- W574S (naturally occuring mutation); Arabidopsis thaliana [Duggleby 2008]
- W574S (reduction in sensitivity to sulfonurea herbicides compared to the wild-type enzyme); Arabidopsis thaliana [Chang 1998]
- W586A (naturally occuring mutation); Saccharomyces cerevisiae [Duggleby 2008]
- W586C (naturally occuring mutation); Saccharomyces cerevisiae [Duggleby 2008]
- W586E (naturally occuring mutation); Saccharomyces cerevisiae [Duggleby 2008]
- W586G (naturally occuring mutation); Saccharomyces cerevisiae [Duggleby 2008]
- W586H (naturally occuring mutation); Saccharomyces cerevisiae [Duggleby 2008]
- W586I (naturally occuring mutation); Saccharomyces cerevisiae [Duggleby 2008]
- W586K (naturally occuring mutation); Saccharomyces cerevisiae [Duggleby 2008]
- W586L (naturally occuring mutation); Saccharomyces cerevisiae [Duggleby 2008]
- W586N (naturally occuring mutation); Saccharomyces cerevisiae [Duggleby 2008]
- W586S (naturally occuring mutation); Saccharomyces cerevisiae [Duggleby 2008]
- W586V (naturally occuring mutation); Saccharomyces cerevisiae [Duggleby 2008]
- Y35N (site-directed mutagenesis); Thermus thermophilus [Cheng 2016]
- Y35N (the mutant shows reduced activity compared to the wild type enzyme); Thermus thermophilus [Cheng 2016]
- Y35N/K139R/V172A/H474R (shows 3.1fold higher acetaldehyde-forming activity than the wild-type); Thermus thermophilus [Cheng 2016]
- Y35N/K139R/V172A/H474R (the mutant shows strongly reduced activity compared to the wild type enzyme); Thermus thermophilus [Cheng 2016]
- Y481A (site-directed mutagenesis, the half-life of the mutant at 50°C is 19 h, compared to 81 h for the wild-type enzyme, the mutant enzyme shows highly reduced activity compared to the wild-type); Bacillus subtilis [Sommer 2015]

Subunits:
- 3 major bands detected by SDS-PAGE: 26000 Da, 35000 Da and 46000 Da; Leuconostoc lactis [Carroll 1995]
- N-terminal sequence analysis; Leuconostoc lactis [Carroll 1999]
- by mapping the 3D contour maps of CoMFA and CoMSIA models into the possible inhibitory active site in the crystal structure of catalytic subunit of yeast AHAS, a plausible binding model for AHAS, with best fit QSAR in the literature so far, is proposed; Escherichia coli [Yu 2007]
- heterotetrameric enzyme composed of a small, regulatory and a large, catalytic subunit; Saccharomyces cerevisiae [Lee 2006]
- isozyme AHAS I, catalytic subunit ilvB, regulatory subunit ilvN. AHAS II, catalytic subunit ilvG, regulatory subunit ilvM. Isozyme AHAS III, catalytic subunit ilvI, regulatory subunit ilvH. AHAS II regulatory subunit ilvM is able to activate the catalytic subunits of all three of the isozymes, and the truncated AHAS III regulatory subunits ilvH-DELTA80, ilvH-DELTA86 and ilvH-DELTA89 are able to activate the catalytic subunits of both AHAS I and AHAS III. Contrary to wild-type, none of the heterologously activated enzymes have any feedback sensitivity; Escherichia coli [Vyazmensky 2009]
- pairs of catalytic subunits form an intimate dimer containing two active sites, each of which lies across a dimer interface and involves both monomers, the catalytic subunit of AHAS II is not active alone; Escherichia coli [Chipman 2006]
- the catabolic enzyme form lacks a regulatory subunit; Enterococcus faecalis [Lee 2015]
- the enzyme consists of a catalytic and a regulatory subunit; Thermotoga maritima [Eram 2015]
- the enzyme consists of two diffrent types of subunits, a catalytic one and a regulatory one; Mycobacterium tuberculosis [Choi 2006]
- the enzyme has a catalytic subunit and a regulatory subunit, encoded by two different genes; Pyricularia oryzae [Du 2013]
- the enzyme is comprised of two subunits: a large catalytic subunit and asmall regulatory one; Mycobacterium tuberculosis [Baig 2014]
- the regulatory subunit possesses no AHAS activity but greatly stimulates the activity of the catalytic subunit, it is necessary for AHAS to be inhibited by branched-chain amino acids, structures of catalytic and regulatory subunits, sequence comparisons, overview; Salmonella enterica subsp. enterica serovar Typhimurium, Escherichia coli, Nicotiana tabacum, Arabidopsis thaliana, Brassica napus, Nitrosomonas europaea, Helianthus annuus, Thermotoga maritima, Gossypium hirsutum, Saccharomyces cerevisiae [Duggleby 2008]
- x * 11000 + x * 60000; Escherichia coli [Eoyang 1988]
- x * 15000 + x * 57000 + x * 58000, SDS-PAGE; Triticum aestivum [Southan 1996]
- x * 16200 + x * 67200, SDS-PAGE; Escherichia coli [Hill 1997]
- x * 17500 + x * 61800, calculation from nucleotide sequence; Escherichia coli [Squires 1983]
- x * 20000, SDS-PAGE; Mycobacterium tuberculosis [Choi 2010]
- x * 48000, deduced from gene sequence; Nicotiana plumbaginifolia [Hershey 1999]
- x * 58000, SDS-PAGE with urea; Hordeum vulgare [Durner 1988]
- x * 59200, calculated from amino acid sequence and SDS-PAGE; Anabaena azotica [Zheng 2015]
- x * 60000, SDS-PAGE; Klebsiella pneumoniae, Enterococcus faecalis [Guo 2014, Lee 2013b, Lee 2015]
- x * 60000, recombinant enzyme, SDS-PAGE; Enterococcus faecalis [Lee 2013b]
- x * 60200, calculated from amino acid sequence; Enterococcus faecalis [Lee 2013b]
- x * 62000, SDS-PAGE; Lactococcus lactis [Snoep 1992]
- x * 62000, SDS-PAGE, catalytic subunit; Pseudomonas sp. [Lang 2011]
- x * 63000, SDS-PAGE; Bacillus licheniformis [Huo 2018]
- x * 63700, recombinant His-tagged catalytic subunit, SDS-PAGE; Haemophilus influenzae [Choi 2007a]
- x * 64000, mature enzyme, SDS-PAGE; Oryza sativa Indica Group [Piao 2018]
- x * 65000, SDS-PAGE; Escherichia coli [Pham 2010]
- x * 65000, about, SDS-PAGE and MALDI-TOF spectrometry; Synechocystis sp. [Chatterjee 2006]
- x * 65000, recombinant enzyme, SDS-PAGE; Bacillus anthracis [Choi 2007b]
- x * 68000, SDS-PAGE; Mycobacterium tuberculosis [Choi 2010, Baig 2013, Baig 2014, Baig 2015]
- x * 68000, about, wild-type and mutant enzyme variants, SDS-PAGE; Mycobacterium tuberculosis [Baig 2013]
- x * 74000, SDS-PAGE; Brassica napus [Hu 2015]
- x * 9500 + x * 60000, isoenzyme I, SDS-PAGE; Escherichia coli [Eoyang 1984]
- dimer (1 * 59000-66000, catalytic subunit + 1 * 10000-20000, above, regulatory subunit); Salmonella enterica subsp. enterica serovar Typhimurium, Escherichia coli, Nitrosomonas europaea, Thermotoga maritima [Duggleby 2008]
- dimer (1 * 59000-66000, catalytic subunit + 1 * 34000, regulatory subunit); Saccharomyces cerevisiae [Duggleby 2008]
- dimer (1 * 59000-66000, catalytic subunit + 1 * 50000, above, regulatory subunit); Nicotiana tabacum, Arabidopsis thaliana, Brassica napus, Helianthus annuus, Gossypium hirsutum [Duggleby 2008]
- dimer (1 * 65497, calculated, 1 * 66400, SDS-PAGE, plus 1 * 2058, calculated, 1 * 22200, SDS-PAGE, catalytic and regulatory subunit, respectively); Thermotoga maritima [Eram 2015]
- dimer (2 * 20508, regulatory subunit, sequence calculation, 2 * 22210, regulatory subunit, SDS-PAGE); Thermotoga maritima [Eram 2015]
- dimer (2 * 50000, SDS-PAGE, enzyme exists simultaneously as monomer, dimer and trimer); Leuconostoc lactis [Carroll 1999]
- dimer (2 * 60000, SDS-PAGE); Escherichia coli [Grimminger 1979]
- dimer (2 * 61000, SDS-PAGE); Arabidopsis thaliana [Chang 1997a]
- dimer (2 * 63864, ion spray MS analysis); Arabidopsis thaliana [Chang 1997a]

References:
[Eoyang 1984] Eoyang, L.; Silverman, P.M. Purification and subunit composition of acetohydroxyacid synthase I from Escherichia coli K-12 (1984), J. Bacteriol., 157, 184-189.
[Grimminger 1979] Grimminger, H.; Umbarger, H.E. Acetohydroxy acid synthase I of Escherichia coli: purification and properties (1979), J. Bacteriol., 137, 846-853.
[Squires 1983] Squires, C.H.; DeFelice, M.; Devereux, J.; Calvo, J.M. Molecular structure of ilvIH and its evolutionary relationship to ilvG in Escherichia coli K12 (1983), Nucleic Acids Res., 11, 5299-5313.
[Chang 1997a] Chang, A.K.; Duggleby, R.G. Expression, purification and characterization of Arabidopsis thaliana acetohydroxyacid synthase (1997), Biochem. J., 327, 161-169.
[Chang 1998] Chang, A.K.; Duggleby, R.G. Herbicide-resistant forms of Arabidopsis thaliana acetohydroxyacid synthase: characterization of the catalytic properties and sensitivity to inhibitors of four defined mutants (1998), Biochem. J., 333, 765-777.
[Hill 1997] Hill, C.H.; Pang, S.S.; Duggleby, R.G. Purification of Escherichia coli acetohydroxyacid synthase isoenzyme II and reconstitution of active enzyme from its individual pure subunits (1997), Biochem. J., 327, 891-898.
[Southan 1996] Southan, M.D.; Copeland, L. Physical and kinetic properties of acetohydroxyacid synthase from wheat leaves (1996), Physiol. Plant., 98, 824-832.
[Durner 1988] Durner, J.; Böger, P. Acetolactate synthase from barley (Hordeum vulgare L.): purification and partial characterization (1988), Z. Naturforsch. C, 43, 850-856.
[Eoyang 1988] Eoyang, L.; Silverman, P.M. Purification and assays of acetolactate synthase I from Escherichia coli K-12 (1988), Methods Enzymol., 166, 435-445.
[Carroll 1995] Carroll, N.M.; Sheehan, D.; Cogan, T.M. Purification of alpha-acetolactate synthase from Leuconostoc lactis NCW1 (1995), Biochem. Soc. Trans., 23, 366S.
[Snoep 1992] Snoep, J.L.; Teixeira de Mattos, M.J.; Starrenburg, M.J.C.; Hugenholtz, J. Isolation, characterization, and physiological role of the pyruvate dehydrogenase complex and alpha-acetolactate synthase of Lactococcus lactis subsp. lactis bv. diacetylactis (1992), J. Bacteriol., 174, 4838.-4841.
[Kopecky 1999] Kopecky, J.; Janata, J.; Pospisil, S.; Felsberg, J.; Spizek, J. Mutations in two distinct regions of acetolactate synthase regulatory subunit from Streptomyces cinnamonensis result in the lack of sensitivity to end-product inhibition (1999), Biochem. Biophys. Res. Commun., 266, 162-166.
[Carroll 1999] Carroll, N.M.; Ross, R.P.; Kelly, S.M.; Price, N.C.; Sheehan, D.; Cogan, T.M. Characterization of recombinant acetolactate synthase from Leuconostoc lactis NCW1 (1999), Enzyme Microb. Technol., 25, 61-67.
[Hershey 1999] Hershey, H.P.; Schwartz, L.J.; Gale, J.P.; Abell, L.M. Cloning and functional expression of the small subunit of acetolactate synthase from Nicotiana plumbaginifolia (1999), Plant Mol. Biol., 40, 795-806.
[Tittmann 2005] Tittmann, K.; Vyazmensky, M.; Hubner, G.; Barak, Z.; Chipman, D.M. The carboligation reaction of acetohydroxyacid synthase II: steady-state intermediate distributions in wild type and mutants by NMR (2005), Proc. Natl. Acad. Sci. USA, 102, 553-558.
[Lee 2006] Lee, Y.T.; Duggleby, R.G. Mutations in the regulatory subunit of yeast acetohydroxyacid synthase affect its activation by MgATP (2006), Biochem. J., 395, 331-336.
[Le 2005b] Le, D.T.; Choi, J. FAD-independent and herbicide-resistant mutants of tobacco acetohydroxy acid synthase (2005), Bull. Korean Chem. Soc., 26, 916-920.
[Choi 2006] Choi, K.; Noh, K.M.; Choi, J.; Park, J.; Won, H.; Kim, J.; Kim, J.; Yoon, M. Sulfonylurea is a non-competitive inhibitor of acetohydroxyacid synthase from Mycobacterium tuberculosis (2006), Bull. Korean Chem. Soc., 27, 1697-1700.
[Karim 2006] Karim, M.; Shim, M.; Kim, J.; Choi, K.; Kim, J.; Choi, J.; Yoon, M. The catalytic role of the W573 in the mobile loop of recombinant acetohydroxyacid synthase from tobacco (2006), Bull. Korean Chem. Soc., 27, 549-555.
[Chipman 2006] Chipman, D.M.; Duggleby, R.G.; Tittmann, K. Mechanisms of acetohydroxyacid synthases (2006), Curr. Opin. Chem. Biol., 10, 88.
[Le 2005c] Le, D.T.; Yoon, M.Y.; Kim, Y.T.; Choi, J.D. Roles of three well-conserved arginine residues in mediating the catalytic activity of tobacco acetohydroxy acid synthase (2005), J. Biochem., 138, 35-40.
[Kaplun 2006] Kaplun, A.; Vyazmensky, M.; Zherdev, Y.; Belenky, I.; Slutzker, A.; Mendel, S.; Barak, Z.; Chipman, D.M.; Shaanan, B. Structure of the regulatory subunit of acetohydroxyacid synthase isozyme III from Escherichia coli (2006), J. Mol. Biol., 357, 951-963.
[Chatterjee 2006] Chatterjee, A.; Dastidar, K.G.; Maitra, S.; Das-Chatterjee, A.; Dihazi, H.; Eschrich, K.; Majumder, A.L. sll1981, an acetolactate synthase homologue of Synechocystis sp. PCC6803, functions as L-myo-inositol 1-phosphate synthase (2006), Planta, 224, 367-379.
[McCourt 2005] McCourt, J.A.; Duggleby, R.G. How an enzyme answers multiple-choice questions (2005), Trends Biochem. Sci., 30, 222-225.
[Atsumi 2009] Atsumi, S.; Li, Z.; Liao, J.C. Acetolactate synthase from Bacillus subtilis serves as a 2-ketoisovalerate decarboxylase for isobutanol biosynthesis in Escherichia coli (2009), Appl. Environ. Microbiol., 75, 6306-6311.
[Choi 2007a] Choi, K.J.; Noh, K.M.; Kim, D.E.; Ha, B.H.; Kim, E.E.; Yoon, M.Y. Identification of the catalytic subunit of acetohydroxyacid synthase in Haemophilus influenzae and its potent inhibitors (2007), Arch. Biochem. Biophys., 466, 24-30.
[Vyazmensky 2009] Vyazmensky, M.; Zherdev, Y.; Slutzker, A.; Belenky, I.; Kryukov, O.; Barak, Z.; Chipman, D.M. Interactions between large and small subunits of different acetohydroxyacid synthase isozymes of Escherichia coli (2009), Biochemistry, 48, 8731-8737.
[Choi 2007b] Choi, K.; Pham, C.N.; Jung, H.; Han, S.; Choi, J.; Kim, J.; Yoon, M. Expression of acetohydroxyacid synthase from Bacillus anthracis and its potent inhibitors (2007), Bull. Korean Chem. Soc., 28, 1109-1113.
[Yu 2007] Yu, Z.; Niu, C.; Ban, S.; Wen, X.; Xi, Z. Study on structure-activity relationship of mutation-dependent herbicide resistance acetohydroxyacid synthase through 3D-QSAR and mutation (2007), Chin. Sci. Bull., 52, 1929-1941.
[Chipman 2009] Chipman, D.; Barak, Z.; Shaanan, B.; Vyazmensky, M.; Binshtein, E.; Belenky, I.; Temam, V.; Steinmetz, A.; Golbik, R.; Tittmann, K. Origin of the specificities of acetohydroxyacid synthases and glyoxylate carboligase (2009), J. Mol. Catal. B, 61, 50-55.
[Kawai 2007] Kawai, K.; Kaku, K.; Izawa, N.; Shimizu, T.; Fukuda, A.; Tanaka, Y. A novel mutant acetolactate synthase gene from rice cells, which confers resistance to ALS-inhibiting herbicides (2007), J. Pestic. Sci., 32, 89-98.
[Tougou 2009] Tougou, M.; Yamagishi, N.; Furutani, N.; Kaku, K.; Shimizu, T.; Takahata, Y.; Sakai, J.; Kanematsu, S.; Hidaka, S. The application of the mutated acetolactate synthase gene from rice as the selectable marker gene in the production of transgenic soybeans (2009), Plant Cell Rep., 28, 769-776.
[Duggleby 2008] Duggleby, R.G.; McCourt, J.A.; Guddat, L.W. Structure and mechanism of inhibition of plant acetohydroxyacid synthase (2008), Plant Physiol. Biochem., 46, 309-324.
[Laplante 2009] Laplante, J.; Rajcan, I.; Tardif, F.J. Multiple allelic forms of acetohydroxyacid synthase are responsible for herbicide resistance in Setaria viridis (2009), Theor. Appl. Genet., 119, 577-585.
[Kyselkova 2010] Kyselkova, M.; Janata, J.; Sagova-Mareckova, M.; Kopecky, J. Subunit-subunit interactions are weakened in mutant forms of acetohydroxy acid synthase insensitive to valine inhibition (2010), Arch. Microbiol., 192, 195-200.
[Steinmetz 2010] Steinmetz, A.; Vyazmensky, M.; Meyer, D.; Barak, Z.E.; Golbik, R.; Chipman, D.M.; Tittmann, K. Valine 375 and phenylalanine 109 confer affinity and specificity for pyruvate as donor substrate in acetohydroxy acid synthase isozyme II from Escherichia coli (2010), Biochemistry, 49, 5188-5199.
[Yoon 2010] Yoon, M.; Gedi, V.; Kim, J.; Park, Y.; Kim, D.; Park, E.; Choi, J. Structural and functional evaluation of three well-conserved serine residues in tobacco acetohydroxyacid synthase (2010), Biochimie, 92, 65-70.
[Pham 2010] Pham, N.C.; Moon, J.Y.; Cho, J.H.; Lee, S.J.; Park, J.S.; Kim, D.E.; Park, Y.; Yoon, M.Y. Characterization of acetohydroxyacid synthase I from Escherichia coli K-12 and identification of its inhibitors (2010), Biosci. Biotechnol. Biochem., 74, 2281-2286.
[Lang 2011] Lang, Z.F.; Shen, J.J.; Cai, S.; Zhang, J.; He, J.; Li, S.P. Expression, characterization, and site-directed mutation of a multiple herbicide-resistant acetohydroxyacid synthase (rAHAS) from Pseudomonas sp. Lm10 (2011), Curr. Microbiol., 63, 145-150.
[Choi 2010] Choi, J.; Gedi, V.; Pham, C.; Ryu, K.; Lee, H.; Kim, G.; Yoon, M. Site-directed mutagenesis of catalytic and regulatory subunits of Mycobacterium tuberculosis acetohydroxyacid synthase (2010), Enzyme Microb. Technol., 46, 304-308.
[Belenky 2012] Belenky, I.; Steinmetz, A.; Vyazmensky, M.; Barak, Z.; Tittmann, K.; Chipman, D.M. Many of the functional differences between acetohydroxyacid synthase (AHAS) isozyme I and other AHASs are a result of the rapid formation and breakdown of the covalent acetolactate-thiamin diphosphate adduct in AHAS I (2012), FEBS J., 279, 1967-1979.
[Eram 2015] Eram, M.; Sarafuddin, B.; Gong, F.; Ma, K. Characterization of acetohydroxyacid synthase from the hyperthermophilic bacterium (2015), Biochem. Biophys. Rep., 4, 89-97.
[Guo 2014] Guo, X.W.; Zhang, Y.H.; Cao, C.H.; Shen, T.; Wu, M.Y.; Chen, Y.F.; Zhang, C.Y.; Xiao, D.G. Enhanced production of 2,3-butanediol by overexpressing acetolactate synthase and acetoin reductase in Klebsiella pneumoniae (2014), Biotechnol. Appl. Biochem., 61, 707-715.
[Sommer 2015] Sommer, B.; von Moeller, H.; Haack, M.; Qoura, F.; Langner, C.; Bourenkov, G.; Garbe, D.; Loll, B.; Brueck, T. Detailed structure-function correlations of Bacillus subtilis acetolactate synthase (2015), ChemBioChem, 16, 110-118.
[Lee 2013b] Lee, S.; Kim, J.; La, I.; Kim, S.; Yoon, M. Characterization of recombinant FAD-independent catabolic acetolactate synthase from Enterococcus faecalis V583 (2013), Enzyme Microb. Technol., 52, 54-59.
[Baig 2013] Baig, I.A.; Gedi, V.; Lee, S.C.; Koh, S.H.; Yoon, M.Y. Role of a highly conserved proline-126 in ThDP binding of Mycobacterium tuberculosis acetohydroxyacid synthase (2013), Enzyme Microb. Technol., 53, 243-249.
[Baig 2014] Baig, I.A.; Moon, J.Y.; Kim, M.S.; Koo, B.S.; Yoon, M.Y. Structural and functional significance of the highly-conserved residues in Mycobacterium tuberculosis acetohydroxyacid synthase (2014), Enzyme Microb. Technol., 58-59, 52-59.
[Lee 2015] Lee, S.C.; Jung, I.P.; Baig, I.A.; Chien, P.N.; La, I.J.; Yoon, M.Y. Mutational analysis of critical residues of FAD-independent catabolic acetolactate synthase from Enterococcus faecalis V583 (2015), Int. J. Biol. Macromol., 72, 104-109.
[Du 2013] Du, Y.; Zhang, H.; Hong, L.; Wang, J.; Zheng, X.; Zhang, Z. Acetolactate synthases MoIlv2 and MoIlv6 are required for infection-related morphogenesis in Magnaporthe oryzae (2013), Mol. Plant Pathol., 14, 870-884.
[Brosnan 2016] Brosnan, J.T.; Vargas, J.J.; Breeden, G.K.; Grier, L.; Aponte, R.A.; Tresch, S.; Laforest, M. A new amino acid substitution (Ala-205-Phe) in acetolactate synthase (ALS) confers broad spectrum resistance to ALS-inhibiting herbicides (2016), Planta, 243, 149-159.
[Cheng 2016] Cheng, M.; Yoshiyasu, H.; Okano, K.; Ohtake, H.; Honda, K. Redirection of the reaction specificity of a thermophilic acetolactate synthase toward acetaldehyde formation (2016), PLoS ONE, 11, e0146146.
[Yamato 2013] Yamato, S.; Sada, Y.; Ikeda, H. Characterization of acetolactate synthase from sulfonylurea herbicide-resistant Schoenoplectus juncoides (2013), Weed Biol. Manag., 13, 104-113.
[Hu 2015] Hu, M.; Pu, H.; Long, W.; Gao, J.; Qi, C.; Zhang, J.; Chen, S. Enzymatic characteristics of acetolactate synthase mutant S638N in Brassica napus and its resistance to ALS inhibitor herbicides (2015), Acta Agron. Sin., 41, 1353-1360 .
[Baig 2015] Baig, I.A.; Moon, J.Y.; Lee, S.C.; Ryoo, S.W.; Yoon, M.Y. Development of ssDNA aptamers as potent inhibitors of Mycobacterium tuberculosis acetohydroxyacid synthase (2015), Biochim. Biophys. Acta, 1854, 1338-1350 .
[Huo 2018] Huo, Y.; Zhan, Y.; Wang, Q.; Li, S.; Yang, S.; Nomura, C.T.; Wang, C.; Chen, S. Acetolactate synthase (AlsS) in Bacillus licheniformis WX-02 enzymatic properties and efficient functions for acetoin/butanediol and L-valine biosynthesis (2018), Bioprocess Biosyst. Eng., 41, 87-96 .
[Sun 2016] Sun, Y.; Zhang, X.; Wu, C.; He, Y.; Ma, Y.; Hou, H.; Guo, X.; Du, W.; Zhao, Y.; Xia, L. Engineering herbicide-resistant rice plants through CRISPR/Cas9-mediated homologous recombination of acetolactate synthase (2016), Mol. Plant, 9, 628-631 .
[Vercellino 2018] Vercellino, R.B.; Pandolfo, C.E.; Breccia, G.; Cantamutto, M.; Presotto, A. AHAS Trp574Leu substitution in Raphanus sativus L. screening, enzyme activity and fitness cost (2018), Pest Manag. Sci., 74, 1600-1607 .
[Yang 2018] Yang, Q.; Deng, W.; Wang, S.; Liu, H.; Li, X.; Zheng, M. Effects of resistance mutations of Pro197, Asp376 and Trp574 on the characteristics of acetohydroxyacid synthase (AHAS) isozymes (2018), Pest Manag. Sci., 74, 1870-1879 .
[Piao 2018] Piao, Z.; Wang, W.; Wei, Y.; Zonta, F.; Wan, C.; Bai, J.; Wu, S.; Wang, X.; Fang, J. Characterization of an acetohydroxy acid synthase mutant conferring tolerance to imidazolinone herbicides in rice (Oryza sativa) (2018), Planta, 247, 693-703 .
[Zheng 2015] Zheng, P.; Sun, X.; Guo, L.; Shen, J. Cloning, expression, and characterization of an acetolactate synthase (ALS) gene from Anabaena azotica (2015), Process Biochem., 50, 1349-1356 .
[Buffon 2020] Buffon, G.; Lamb, T.I.; Lopes, M.C.B.; Sperotto, R.A.; Timmers, L.F.S.M. Push it to the limit Identification of novel amino acid changes on the acetolactate synthase enzyme of rice that putatively confer high level of tolerance to different imidazolinones (2020), Front. Bioeng. Biotechnol., 8, 73.